Curated chemical-gene interactions, Comparative Toxicogenomics Database
Organism: Mus musculus

The compound analog results in increased activity of protein:
- Casp8, Casp9 (PMID 32437695)

The compound analog results in increased expression of protein:
- Cdkn1a (PMID 32437695)

The compound analog results in decreased secretion of protein:
- Vegfa (PMID 32437695)

Effects on cell and tissue processes:
- the compound analog affects cell morphogenesis, in Melanocytes, Cell Line, Tumor (PMID 32437695)
- [the compound analog affects cell morphogenesis] which affects nucleus organization, in Melanocytes, Cell Line, Tumor, Cell Nucleus (PMID 32437695)
- [the compound analog affects cell morphogenesis] which affects regulation of cell size, in Melanocytes, Cell Line, Tumor (PMID 32437695)
- [the compound analog affects cell morphogenesis] which results in increased chromatin remodeling, in Melanocytes, Cell Line, Tumor (PMID 32437695)
- [the compound analog affects cell morphogenesis] which results in increased vacuole organization, in Melanocytes, Cell Line, Tumor, Cytoplasm (PMID 32437695)
- the compound analog results in decreased cellular metabolic process, in Melanocytes, Cell Line, Tumor (PMID 32437695)
- the compound analog results in decreased cellular metabolic process, in 3T3 Cells (PMID 32437695)
- the compound analog results in increased cysteine-type endopeptidase activity, in Melanocytes, Cell Line, Tumor (PMID 32437695)
- [the compound analog affects mitotic cell cycle process] which results in increased G0 to G1 transition, in Melanocytes, Cell Line, Tumor (PMID 32437695)
- the compound analog affects mitotic cell cycle process, in Melanocytes, Cell Line, Tumor (PMID 32437695)
- [the compound analog affects mitotic cell cycle process] which results in decreased mitotic S phase, in Melanocytes, Cell Line, Tumor (PMID 32437695)
- the compound analog affects reactive oxygen species metabolic process, in Melanocytes, Cell Line, Tumor, Intracellular Space (PMID 32437695)
- [the compound analog affects reactive oxygen species metabolic process] which results in increased abundance of Reactive Oxygen Species, in Melanocytes, Cell Line, Tumor, Intracellular Space (PMID 32437695)
- the compound analog affects regulation of mitochondrial membrane potential, in Melanocytes, Cell Line, Tumor, Mitochondrial Membranes (PMID 32437695)

Compound: nutlin 2 (MeSH C482204)
